Glycine biosynthesis in Staphylococcus aureus (strain MSSA476)

Class: Amino-acid biosynthesis

Sub-pathway: glycine from L-serine
Step 1 of 1: Serine hydroxymethyltransferase, gene glyA (SAS2016), UniProt Q6G7J7, EC 2.1.2.1
  (6R)-5,10-methylene-5,6,7,8-tetrahydrofolate + glycine + H2O = (6S)-5,6,7,8-tetrahydrofolate + L-serine [RHEA:15481]
  Cofactors: pyridoxal 5'-phosphate
  Location: Cytoplasm
  Evidence for the pathway: by sequence model
